Flavin-Adenine Dinucleotide
Rattus norvegicus, Comparative Toxicogenomics Database, MeSH D005182

Interactions in context:
- Flavin-Adenine Dinucleotide inhibits the reaction [SLC52A3 protein results in increased transport of Riboflavin] (PMID 19122205)

Effects on cell and tissue processes:
- [Trichloroethylene affects flavin adenine dinucleotide metabolic process] which results in decreased abundance of Flavin-Adenine Dinucleotide, in Amniotic Fluid (PMID 35301063)
